Bordbar2010_Macrophage_Metabolism (BioModels MODEL1011090001): Exchange and demand reactions
Organism: Homo sapiens
410 reactions.

Boundary reactions, nucleus, closed by default: 13-cis-oretn; 13-cis-retn.

Boundary reactions, lysosome, leaves the system: Asn-X-Ser/Thr; Ser-Gly/Ala-X-Gly; Ser/Thr.

Boundary reactions, cytoplasm, leaves the system: Alpha-Tocopherol; Alpha-Tocotrienol; Beta-Tocopherol; 2-keto-3-deoxy-D-glycero-D-galactononic acid; Spermine C10H30N4; yvite.

Boundary reactions, mitochondrion, leaves the system: DATP C10H12N5O12P3; DCTP C9H12N3O13P3; DGTP C10H12N5O13P3; DTTP C10H13N2O14P3.

Boundary reactions, nucleus, leaves the system: DATP C10H12N5O12P3; DCTP C9H12N3O13P3; DGTP C10H12N5O13P3; DTTP C10H13N2O14P3; 4-oxo-retonoic acid.

Boundary reactions, Golgi, leaves the system: DsT antigen g; ((N-acetyl-D-glucosaminyl)5-(alpha-D-mannosyl)2-beta-D-mannosyl-diacetylchitobiosyl)-L-asparagine (protein); STn antigen g; T antigen (core 1).

Boundary reactions, endoplasmic_reticulum, leaves the system: Ethanolamine phosphate C2H7NO4P; Glycophosphatidylinositol (GPI) signal sequence (C-terminal peptide); m[em]3gacpail_prot_hs; ({[(mannosyl),(phosphoethanolaminyl)]-dimannosyl},{phosphoethanolaminyl})-mannosyl-glucosaminyl-acylphosphatidylinositol-Protein (M4B).

Boundary reactions, extracellular, leaves the system: 10-Formyltetrahydrofolate; 10-formyltetrahydrofolate-[Glu](5); 10-formyltetrahydrofolate-[Glu](6); 10-formyltetrahydrofolate-[Glu](7); 11-cis-retfa; 13-cis-retnglc; 1 acyl phosphoglycerol; 1 Methylnicotinamide C7H9N2O; 24R,25-Dihyoxyvitamin D2; 24R,25-Dihydroxyvitamin D3; 2,4 dihydroxy nitrophenol; 25-Hydroxyvitamin D2; 25-Hydroxyvitamin D3; 2 Hydroxybutyrate C4H7O3; 2-Methylcitrate; 3',5'-Cyclic GMP; L-3-Amino-isobutanoate; 3-Methylimidazoleacetic acid; 4-Aminobutanoate; 4hdebrisoquine c; 4-Hydroxyphenylacetate; 4-Methylpentanal; 4-Nitrophenol; 4-Nitrophenyl sulfate; 4-Pyridoxate; 5alpha-Dihydrotestosterone; 5alpha-Dihydrotestosterone glucuronide; Pentaglutamyl folate (DHF); 5-Formyltetrahydrofolate; 5-Hydroxy-L-tryptophan; 5-Methyltetrahydrofolate; Pentaglutamyl folate (THF); Haxglutamyl folate (DHF); 6 beta hydroxy testosterone; Hexaglutamyl folate (THF); Heptaglutamyl folate (DHF); Heptaglutamyl folate (THF); 9-cis-retfa; Clupanodonic acid; Lcystin; Rtotal c; R total 2 position; R total 3 position; Tyr-ggn; L Arabinitol C5H12O5; Acetate; Acetoacetate; Acetaldehyde; Acetone; Type IIIA glycolipid; Type IIIAb; N-Acetyl-D-glucosamine; Acetylcholine; Sialyl (1,3) sialyl (2,6) galactosylgloboside (homo sapiens); Sialyl (2,3) sialyl (2,6) galactosylgloboside (homo sapiens); 3',8'-LD1; Disialyl galactosylgloboside (homo sapiens); VI3NeuAc-nLc6Cer; Adenine; Adenosine; ADP C10H12N5O10P2; ADPribose 2'-phosphate; ADPribose C15H21N5O14P2; Adrenic acid; Adrenaline; Aflatoxin c; Etiocholan-3alpha-ol-17-one 3-glucuronide; 1-alkyl 2-lysoglycerol 3-phosphocholine; 2-Oxoglutarate; ala-B; ala-D; ala-L; Aldstrn c; AMP C10H12N5O7P; Andrstrn c; Androsterone glucuronide; Aquacob(III)alamin; arab-L; Arachidic acid; Arachidonic acid; ascb-L; asn-L; asp-D; asp-L; ATP C10H12N5O13P3; Alpha-Tocopherol; Alpha-Tocotrienol; (R)-3-Hydroxybutanoate; Bilirubin beta-diglucuronide; Bilirubin monoglucuronide; Bilirubin cytosol; Biocyt c; Biotin; Beta-Tocopherol; Benzoate; CAMP C10H11N5O6P; Calcitroic acid (D3); Cys Gly C5H10N2O3S; Choline C5H14NO; Cholate c; Chsterol c; Chtn c; Citrate; CMP C9H12N3O8P; Carbon monoxide; CO2; Coumarin; 2H-1-Benzopyran-2-one; Creatine cytosol; Ceramide 1-phosphate; L-Carnitine; Crtsl c; Corticosterone; Cervonic acid, C22:6 n-3; Cytosine; Chondroitin sulfate A (GalNAc4S-GlcA) proteoglycan; Chondroitin sulfate B / dermatan sulfate (IdoA2S-GalNAc4S) proteoglycan; Chondroitin sulfate C (GalNAc6S-GlcA) proteoglycan; Chondroitin sulfate D (GlcNAc6S-GlcA2S) proteoglycan; Chondroitin sulfate E (GalNAc4,6diS-GlcA) proteoglycan; Hydrogen cyanide; cys-L; Cytidine; dad-2; Diacylglycerol (homo sapiens); Docosa-4,7,10,13,16-pentaenoic acid (n-6); Deoxycytidine; Debrisoquine c; Chenodeoxyglycocholate; Deoxyguanosine; Dehydroascorbate; Dehydroepiandrosterone sulfate; 7,8-Dihydrofolate; Digalactosylceramidesulfate; Deoxyinosine; Dihomo-gamma-linolenic acid (n-6); 2,6 dimethylheptanoyl carnitine; Dopamine; Dopamine 3-O-sulfate; Deoxyribose C5H10O4; Deoxyuridine; 8,9 epxoy aflatoxin B1; Ebastine c; Hydroxylated ebastine; Eicosatetranoic acid; Elaidic acid; Estradiol c; 17beta-estradiol 3-glucosiduronic acid; 16-Glucuronide-estriol; Estrone 3-glucosiduronic acid; Estrone 3-sulfate.

Boundary reactions, extracellular, leaves the system: Ethanol; Fe2+; Folate; Formate; D-Fructose; fuc-L; III3Fuc-nLc6Cer; Lea glycolipid; (Gal)2 (GalNAc)1 (Glc)1 (GlcNAc)1 (LFuc)2 (Cer)1; IV3-a-NeuAc,III3-a-Fuc-nLc4Cer; IV3-a-Neu5Ac,III4-a-Fuc-Lc4Cer; Ley glycolipid; V3Fuc,III3Fuc-nLc6Cer; (Gal)4 (Glc)1 (GlcNAc)3 (LFuc)3 (Cer)1; (Gal)3 (Glc)1 (GlcNAc)2 (LFuc)3 (Cer)1; Leb glycolipid; Lacto-N-fucopentaosyl III ceramide; (Gal)3 (Glc)1 (GlcNAc)1 (LFuc)2 (Cer)1; Fucosyl galactosylgloboside (homo sapiens); D-Galactose; Gal-GlcNAc-Gal globoside (homo sapiens); (Gal)3 (Glc)1 (GlcNAc)1 (LFuc)1 (Cer)1; (Gal)4 (Glc)1 (GlcNAc)2 (LFuc)1 (Cer)1; (Gal)6 (Glc)1 (GlcNAc)3 (LFuc)2 (Cer)1; Gal-Gal-Gal-Gal-Gal-Glc-Cer (homo sapiens); D-Glucosamine; Globoside (homo sapiens); Glycocholate; GD1beta (homo sapiens); GD1c (homo sapiens); Glycochenodeoxycholate; GDP C10H12N5O11P2; glu-L; 5 L Glutamyl L alanine C8H13N2O5; Glycine; Glycine betaine; Glycerol; (S)-Glycerate; Glycogen, structure 2 (glycogenin-1,6-{7[1,4-Glc], 4[1,4-Glc]}); Glycogen, structure 4 (glycogenin-1,6-{2[1,4-Glc], [1,4-Glc]}); Glycogen, structure 5 (glycogenin-2[1,4-Glc]); GMP C10H12N5O8P; GP1c (homo sapiens); GP1c alpha (homo sapiens); GQ1b (homo sapiens); GQ1balpha (homo sapiens); Guanosine; GT1a (homo sapiens); Oxidized glutathione; Reduced glutathione; GTP C10H12N5O14P3; Guanine; Hydrogen peroxide; Hyaluronan; Hyaluronan biosynthesis, precursor 1; Umbelliferone; 7-Hydroxy-2H-1-Benzopyran-2-one; Hexadecanoate (n-C16:0); Hexadecenoate (n-C16:1); 4,17 dihydroxy estradiol; Hexacosanoate n C260 C26H51O2; Histamine extracellular; hom-L; Heptadecanoate C170 C17H33O2; Heparan sulfate proteoglycan; Hypoxanthine; I c; IDP C10H11N4O11P2; IMP C10H11N4O8P; Myo-Inositol; Inosine; Keratan sulfate I; Keratan sulfate I, degradation product 1; Keratan sulfate II (core 2-linked); Keratan sulfate II (core 4-linked); lac-D; lac-L; Lactose C12H22O11; Leukotriene A4 cytosol; Leukotriene B4(1-); Leukotriene C4 ER; Leukotriene D4 ER; Leukotriene E4 cytosol; Leukotriene F4 cytosol; Lignoceric acid; Lipoate; Linoelaidic acid (all trans C18:2); Linoleic acid (all cis C18:2) n-6; Alpha-Linolenic acid, C18:3, n-3; Gamma-linolenic acid; Lysophosphatidylcholine (homo sapiens); Monoacylglycerol 2 (homo sapiens); Maltose C12H22O11; D-Mannose; Methanol; Metanephrine; 3-mercaptolactate-cysteine disulfide; Methylglyoxal; N-Acetyl-beta-D-glucosaminyl-1,2-alpha-D-mannosyl-1,3-(N-acetyl-beta-D-glucosaminyl-1,2-alpha-D-mannosyl-1,6)-(N-acetyl-beta-D-glucosaminyl-1,4)-beta-D-mannosyl-1,4-N-acetyl-beta-D-glucosaminyl-R; Nicotinate; Nicotinamide adenine dinucleotide; Nicotinamide adenine dinucleotide phosphate; Nicotinamide; Ammonium; Nitric oxide; Naphthalene; Norepinephrine; Sulfate derivative of norepinephrine; Nervonic acid; Superoxide anion; 9-O-Acetylated GD3 (homo sapiens); 9-O-Acetylated GT3 (homo sapiens); Octanoate (n-C8:0); Hydroxide ion HO; Naphthalene epoxide; Ornithine; Oxalate; 1-alkyl 2-acteylglycerol 3-phosphocholine (homo sapiens); Phosphatidylcholine (homo sapiens); Phosphatidylethanolamine (homo sapiens); Peptidyl-L-lysine; Phosphatidylglycerol (homo sapiens); Protoheme C34H30FeN4O4; phyQ; Phytanic acid; (R)-Pantothenate; Propionate (n-C3:0); Prgstrn c; pro-D; pro-L; Prostaglandin D2; Prostaglandin E1; Prostaglandin E2; Prostaglandin F2alpha; Phosphatidylserine (homo sapiens); Pentadecanoate C150 C15H29O2; Pyridoxamine; Pyridoxal; Pyridoxine; Fatty acid retinol; All-trans-Retinol; retinol-9-cis; retinol-cis-11; Retinoate; Retinoyl glucuronide; rib-D; Riboflavin C17H20N4O6; PA6; De-Fuc form of PA6; Sarcosine C3H7NO2; Selenate.

Boundary reactions, extracellular, leaves the system: ser-D; ser-L; sl-L; Sphingosylphosphorylcholine (homo sapiens); Sphinganine 1 phosphate C18H39NO5P; Sphingosine 1-phosphate; Serotonin; Starch, structure 1 (1,6-{7[1,4-Glc], 4[1,4-Glc]}); Starch, structure 2 (1,6-{2[1,4-Glc], [1,4-Glc]}); Stearidonic acid C18:4, n-3; Succinate; Triacylglycerol (homo sapiens); tagat-D; Taurine C2H7NO3S; Taurocholic acid C26H45NO7S; Thiocyanate; Taurochenodeoxycholate; Tetracosahexaenoic acid, n-3; Tetracosapentaenoic acid, n-3; Tetracosapentaenoic acid, n-6; Tetracosatetraenoic acid n-6; 5,6,7,8-Tetrahydrofolate; Thiamin; Thiamin monophosphate; Thiamin triphosphate C12H16N4O10P3S; Thymine C5H6N2O2; Thymidine C10H14N2O5; thyox-L; Timnodonic acid C20:5, n-3; Trehalose; Triiodothyronine; Triiodothyronine sulfate; Tststerone c; Testosterone 3-glucosiduronic acid; Thiosulfate; Thromboxane A2; Tyramine O-sulfate; tyr-L; UDP C9H11N2O12P2; UMP C9H11N2O9P; Uracil; Urate C5H4N4O3; Urea CH4N2O; Uridine; UTP C9H11N2O15P3; Vaccenic acid; Vitamin D2; ergocalciferol; Calciol; (+)-Vitamin D3; Cholesterol ester; 7-alpha,24(S)-Dihydroxycholesterol; 7-alpha,25-Dihydroxycholesterol; 7-alpha,27-Dihydroxycholesterol; Xylitol C5H12O5; yvite.

Boundary reactions, extracellular, both ways: arg-L; Butyrate (n-C4:0); Calcium; Chloride; glc-D; gln-L; H+; H2O; Bicarbonate; his-L; ile-L; Potassium; leu-L; lys-L; met-L; Sodium; O2; Octadecanoate (n-C18:0); Octadecenoate (n-C18:1); phe-L; Phosphate; Pyruvate; Sulfate; thr-L; trp-L; Tetradecanoate (n-C14:0); val-L.

Boundary reactions, cytoplasm, both ways: Tyr-ggn.